ST6GALNAC2: pathway-derived functional interactions
Reactome functional interaction network. Organism: Homo sapiens.

- ST6GALNAC2 acts on [catalysis] MUC1, MUC12, MUC13, MUC15, MUC16, MUC17, MUC19, MUC2, MUC20, MUC21, MUC3A, MUC3B, MUC4, MUC5AC, MUC5B, MUC6, MUC7, MUCL1.